Biosynthesis of viguiepinol in Streptomyces sp. KO-3988

Organism: Streptomyces sp. KO-3988 (NCBI taxon 285219)
Biosynthetic class: PKS
Locus: AB183750.1
Annotation: completeness unknown, quality questionable.

Compounds
- viguiepinol: C20H32O, 288.2453 Da; SMILES C[C@@]12CC[C@@H](C([C@H]1CC[C@@H]3C2=CC[C@](C3)(C)C=C)(C)C)O; database ids pubchem:25245076

Genes, in cluster order
- p450 (BAD86796.1): putative P450. predicted role: biosynthetic, additional; domains p450
- ent-cdps (BAD86797.1): ent-copalyl diphosphate synthase
- BAD86798.1: hypothetical protein
- ggdps (BAD86799.1): geranylgeranyl diphosphate synthase. predicted role: biosynthetic, additional
- mevk (BAD86800.1): mevalonate kinase
- mdpd (BAD86801.1): mevalonate diphosphate decarboxylase
- pmk (BAD86802.1): phosphomevalonate kinase
- fni (BAD86803.1): isopentenyl diphosphate isomerase
- hmgr (BAD86804.1): 3-hydroxy-3-methylglutaryl-CoA reductase
- hmgs (BAD86805.1): 3-hydroxy-3-methylglutaryl-CoA synthase. predicted role: biosynthetic; domains Chal_sti_synt_N
- BAD86806.1: putative 3-oxoacyl-[acyl-carrier-protein]. predicted role: biosynthetic, additional; domains fabH
- BAD86807.1: hypothetical protein
- BAD86808.1: hypothetical protein
- BAD86809.1: hypothetical protein
- BAD86810.1: hypothetical protein. predicted role: biosynthetic, additional

References: PMID 15712669